In the T cell activation cascade, the T cell receptor (TCR), along with co-stimulatory and co-receptor molecules like CD28, IL2R, and IL7R, orchestrates activation via the PI3K-Akt-cMyc axis
Innate Immunity Reimagined: Metabolic Reprogramming as a Gateway to Novel Therapeutics. Chuan-Han Deng, et al. Int J Biol Sci. 2025;21(11). PMC12374831, F2

In the T cell activation cascade, the T cell receptor (TCR), along with co-stimulatory and co-receptor molecules like CD28, IL2R, and IL7R, orchestrates activation via the PI3K-Akt-cMyc axis. In contrast, programmed cell death protein 1 (PD-1) and cytotoxic T-lymphocyte-associated protein 4 (CTLA-4) serve as inhibitory checkpoints, dampening T cell activation by modulating the PI3K-Akt pathway. The diagrammatic representation employs red arrows to denote the pathways promoting T cell activation, while blue arrows indicate the pathways conferring inhibitory signals that antagonize activation

Text mining of the figure suggests these Homo sapiens genes: CD28, IL7R, MTOR
